Oc90 (MGI:MGI:1313269)
Organism: Mus musculus
Type: Gene Ontology causal activity model

Annotated activities:
- Oc90 has structural molecule activity; occurs in otolith organ [author statement supported by traceable reference: PMID 9892667]
Other statements:
- Oc90 (located in extracellular matrix) [direct assay: PMID 9892667]